Organism: Homo sapiens

Ligands in cell-cell communication lists:
1. DHH (Desert hedgehog protein): listed by OmniPath ligrecextra
2. IHH (Indian hedgehog protein): listed by OmniPath ligrecextra
3. SHH (Sonic hedgehog protein): listed by OmniPath ligrecextra

Receptor: GAS1+PTCH1